EC 3.1.1.75: poly(3-hydroxybutyrate) depolymerase

Reaction catalysed:
- [(3R)-hydroxybutanoate](n) + H2O = [(3R)-hydroxybutanoate](n-1) + (R)-3-hydroxybutanoate + H(+)
- [(3R)-hydroxybutanoate](n) + H2O = [(3R)-hydroxybutanoate](n-2) + (3R)-hydroxybutanoate dimer + H(+)
- [(3R)-hydroxybutanoate](n) + H2O = [(3R)-hydroxybutanoate](n-3) + (3R)-hydroxybutanoate trimer + H(+)
- [(3R)-hydroxybutanoate](n) + H2O = [(3R)-hydroxybutanoate](n-4) + (3R)-hydroxybutanoate tetramer + H(+)
- [(3R)-hydroxybutanoate](n) + H2O = [(3R)-hydroxybutanoate](n-5) + (3R)-hydroxybutanoate pentamer + H(+)
Other names: PHB depolymerase; poly(3HB) depolymerase; poly(HA) depolymerase; poly(HASCL) depolymerase; poly[(R)-hydroxyalkanoic acid] depolymerase
Comments:
- Reaction also occurs with esters of other short-chain-length (C1-C5) hydroxyalkanoic acids (HA).
- There are two types of polymers: native (intracellular) granules are amorphous and have an intact surface layer; denatured (extracellular) granules either have no surface layer or a damaged surface layer and are partially crystalline.
Class: Hydrolases (EC 3.-.-.-) > Acting on ester bonds (EC 3.1.-.-) > Carboxylic ester hydrolases (EC 3.1.1.-)
Rhea reactions: [(3R)-hydroxybutanoate](n) + H2O = [(3R)-hydroxybutanoate](n-1) + (R)-3-hydroxybutanoate + H(+) (RHEA:11248); [(3R)-hydroxybutanoate](n) + H2O = [(3R)-hydroxybutanoate](n-2) + (3R)-hydroxybutanoate dimer + H(+) (RHEA:56392); [(3R)-hydroxybutanoate](n) + H2O = [(3R)-hydroxybutanoate](n-3) + (3R)-hydroxybutanoate trimer + H(+) (RHEA:56396); [(3R)-hydroxybutanoate](n) + H2O = [(3R)-hydroxybutanoate](n-4) + (3R)-hydroxybutanoate tetramer + H(+) (RHEA:56400); [(3R)-hydroxybutanoate](n) + H2O = [(3R)-hydroxybutanoate](n-5) + (3R)-hydroxybutanoate pentamer + H(+) (RHEA:56404)

Swiss-Prot proteins (3 in 3 organisms):
- Delftia acidovorans (Pseudomonas acidovorans) (Comamonas acidovorans): phaZCac (O05527)
- Ralstonia pickettii (Burkholderia pickettii): P12625
- Talaromyces funiculosus (Fruitlet core rot fungus) (Penicillium funiculosum): phaZ (B2NHN2)
